Bile salt export pump (gene ABCB11, UniProt O95342, HMDBP02052, locus 2q24); also called ATP-binding cassette sub-family B member 11

Organism: Homo sapiens
Type: transporter
EC: 7.6.2.-
Location: Membrane; Multi-pass membrane protein
General function: Involved in ATP binding
Specific function: Involved in the ATP-dependent secretion of bile salts into the canaliculus of hepatocytes
Domains: ABC_tran (PF00005), ABC_membrane (PF00664)

Associated metabolites
Taurocholic acid (PMID 12235261, 12399219, 12404239, 11343252, 12518026, 10607905, 10617675, 9545351, 11557132, 11248200, 10692506, 15297262); 1beta-Hydroxycholic acid; 3b-Hydroxy-5-cholenoic acid; 3b,4b,7a,12a-Tetrahydroxy-5b-cholanoic acid; 3alpha,7alpha,12beta-Trihydroxy-5beta-cholanoic acid; 2b,3a,7a,12a-Tetrahydroxy-5b-cholanoic acid; 3a,4b,7a-Trihydroxy-5b-cholanoic acid; 1b,3a,12a-Trihydroxy-5b-cholanoic acid; 12-Ketodeoxycholic acid; 3a,4b,12a-Trihydroxy-5b-cholanoic acid; 3a,7a,12a,19-Tetrahydroxy-5b-cholanoic acid; 3b,12a-Dihydroxy-5a-cholanoic acid; 3alpha,7alpha-Dihydroxycoprostanic acid; 3b,7a-Dihydroxy-5b-cholanoic acid; 3a,6a,7b-Trihydroxy-5b-cholanoic acid; 3a,6b,7b,12a-Tetrahydroxy-5b-cholanoic acid; 1,3,12-Trihydroxycholan-24-oic acid; 3b,7a,12a-Trihydroxy-5a-Cholanoic acid; 3a,6b,7b,12b-Tetrahydroxy-5b-cholanoic acid; Allolithocholic acid; 3a,7a-Dihydroxycholanoic acid; 12a-Hydroxy-3-oxocholadienic acid; 3a,7b,12b-Trihydroxy-5b-cholanoic acid; 7-Ketodeoxycholic acid; 3b,7b,12a-Trihydroxy-5b-cholanoic acid; 3a,6b,7a,12a-Tetrahydroxy-5b-cholanoic acid; 3,7-Dihydroxy-12-oxocholanoic acid; 2b,3a,7a-Trihydroxy-5b-cholanoic acid; 3a,12b-Dihydroxy-5b-cholanoic acid; 1b,3a,7a-Trihydroxy-5b-cholanoic acid; 3a,6b,7b-Trihydroxy-5b-cholanoic acid; 3b,7a,12a-Trihydroxy-5b-cholanoic acid; 3b,7b,12a-Trihydroxy-5a-Cholanoic acid; 3a,7b,12a-Trihydroxy-5a-Cholanoic acid; 1,3,7,12-Tetrahydroxycholan-24-oic acid; 3a,4b,7a,12a-Tetrahydroxy-5b-cholanoic acid; 3b,12a-Dihydroxy-5b-cholanoic acid; 7a,12a-Dihydroxy-3-oxo-4-cholenoic acid; 7-Hydroxy-3-oxocholanoic acid; Nutriacholic acid; 3-Oxo-4,6-choladienoic acid; Allodeoxycholic acid; 3-Oxocholic acid; 7alpha-Hydroxy-3-oxo-5beta-cholan-24-oic acid; Allocholic acid; alpha-Muricholic acid; Allochenodeoxycholic acid; Chenodeoxycholic acid; 6a,12a-Dihydroxylithocholic acid; Chenodeoxycholic acid disulfate; Coprocholic acid; Cholic acid (PMID 12235261, 10607905, 15297262); Deoxycholic acid (PMID 11509573); Deoxycholic acid disulfate; Isohyodeoxycholic acid; Isoursodeoxycholic acid; Isoallolithocholic acid; Isolithocholic acid; Hyodeoxycholic acid; Hyocholic acid; Lithocholic acid; Murocholic acid; Muricholic acid; Sulfolithocholic acid; Ursocholic acid; Ursodeoxycholic acid; 4a-Carboxy-4b-methyl-5a-cholesta-8,24-dien-3b-ol; Bisnorcholic acid; Trihydroxycoprostanoic acid; Varanic acid; 7-Sulfocholic acid; (3a,5b,7a)-23-Carboxy-7-hydroxy-24-norcholan-3-yl-b-D-Glucopyranosiduronic acid; 12b-Hydroxy-5b-cholanoic acid; 7b,12a-Dihydroxycholanoic acid; 7a,12b-dihydroxy-5b-Cholan-24-oic acid; 7a-Hydroxy-5b-cholanic acid; Glycochenodeoxycholate-3-sulfate; 3-Sulfodeoxycholic acid; Chenodeoxycholic acid sulfate; Isodeoxycholic acid; 3beta,12beta-Dihydroxy-5beta-cholanoic acid; Chenodeoxycholic acid 3-sulfate; Ursodeoxycholic acid 3-sulfate; Chenodeoxyglycocholic acid; Reserpine (PMID 12739759, 10617675); Progesterone (PMID 12739759); Chlorpromazine (PMID 12739759); Cimetidine (PMID 12739759); Vincristine (PMID 10617675); Bosentan (PMID 11309550); Vinblastine (PMID 12739759, 10617675); O-Desmethylverapamil (D-702) (PMID 12739759); N-Desmethyltamoxifen (PMID 12739759); Fluorescein (PMID 12739759); Daunorubicin (PMID 12739759, 10617675); Clofazimine (PMID 12739759); Quinidine (PMID 12739759); 17a-Ethynylestradiol (PMID 10611165, 10869290); Doxorubicin (PMID 12739759); Glyburide (PMID 12404239, 15465654, 15618715, 12739759, 11343252, 11557132, 10648470); Rifampin (PMID 12404239, 12739759, 11343252, 10648470); Novobiocin (PMID 19688600); Paclitaxel (PMID 12739759, 10617675); Dexamethasone (PMID 11557128); Fusidic Acid (PMID 12106615)

Gene Ontology
Component: cell part; membrane part; intrinsic to membrane; integral to membrane
Function: binding; nucleotide binding; catalytic activity; hydrolase activity; nucleoside binding; purine nucleoside binding; adenyl nucleotide binding; adenyl ribonucleotide binding; atp binding; transporter activity; hydrolase activity, acting on acid anhydrides; hydrolase activity, acting on acid anhydrides, in phosphorus-containing anhydrides; pyrophosphatase activity; nucleoside-triphosphatase activity; transmembrane transporter activity; atpase activity; active transmembrane transporter activity; primary active transmembrane transporter activity; p-p-bond-hydrolysis-driven transmembrane transporter activity; atpase activity, coupled to transmembrane movement of substances
Process: establishment of localization; transport; transmembrane transport

References
PMID 15815621, PMID 15077010, PMID 16763017, PMID 17264802, PMID 9806540, PMID 10579978, PMID 11829140, PMID 11815775, PMID 15300568, PMID 16039748, PMID 16799996